Complex: AR-PPP2CA-PPP2R1A complex
Species: Homo sapiens
Database: CORUM
Description: The tumor antigen simian virus 40 small t-antigen (ST) mediates the transfer of the PP2A A/C heterodimer onto the androgen receptor (AR), resulting in the dephosphorylation of five phosphoserines in the N-terminal AF-1 and a reduction in AR-dependent transactivation.
Synonyms: AR-PP2A complex
Functions: nucleus; cytoplasm; regulation of DNA-templated transcription; cellular response to steroid hormone stimulus
Drugs: Using luciferase reporter gene experiments in LNCaP cells, it was shown that (the non-FDA approved drug) Metribolone (R1881) increases the activity of the AR-PPP2CA-PPP2R1A complex (PMID: 15684382).
Cell line: HEK293 cells; COS-7 cells
Purification: coimmunoprecipitation
Reference: PMID 15684382

Subunits (3):
- AR (androgen receptor): Androgen receptor
- PPP2CA (protein phosphatase 2 catalytic subunit alpha): Serine/threonine-protein phosphatase 2A catalytic subunit alpha isoform
- PPP2R1A (protein phosphatase 2 scaffold subunit Aalpha): Serine/threonine-protein phosphatase 2A 65 kDa regulatory subunit A alpha isoform
